EC 2.3.1.195: (Z)-3-hexen-1-ol acetyltransferase (BRENDA)
Reaction: acetyl-CoA + (3Z)-hex-3-en-1-ol = CoA + (3Z)-hex-3-en-1-yl acetate
Class: Transferases > Acyltransferases > Transferring groups other than aminoacyl groups
Synonyms: acetyl CoA:(Z)-3-hexen-1-ol acetyltransferase, At3g03480, ChAT
MetaCyc pathways: traumatin and (Z)-3-hexen-1-yl acetate biosynthesis

Protein in Arabidopsis thaliana: CHAT (Q9SRQ2) [D'Auria 2007, D'Auria 2002]
Natural substrates and products in Arabidopsis thaliana: acetyl-CoA + (3Z)-hex-3-en-ol -> (3Z)-hex-3-en-1-yl acetate + CoA (the major volatile released upon mechanical wounding of the leaves is (Z)-3-hexen-1-yl acetate) [D'Auria 2007]; acetyl-CoA + (3Z)-hex-3-en-ol -> (Z)-3-hexen-1-yl acetate + coenzyme A [D'Auria 2002]
Substrates and products in Arabidopsis thaliana: acetyl-CoA + (3Z)-hex-3-en-ol -> (3Z)-hex-3-en-1-yl acetate + CoA (the enzyme has the ability to accept several medium-chain-length aliphatic and benzyl-derived alcohols, but has highest catalytic efficiency with (Z)-3-hexen-1-ol. The catalytic efficiency with 1-octanol is 0.2% of the catalytic efficiency with (Z)-3-hexen-1-ol) [D'Auria 2007]; acetyl-CoA + 1-octanol -> octanyl acetate + CoA (the enzyme has the ability to accept several medium-chain-length aliphatic and benzyl-derived alcohols, but has highest catalytic efficiency with (Z)-3-hexen-1-ol. The catalytic efficiency with 1-octanol is 0.2% of the catalytic efficiency with (Z)-3-hexen-1-ol) [D'Auria 2007]; no activity with malonyl CoA and benzoyl CoA [D'Auria 2007]; acetyl-CoA + (3Z)-hex-3-en-ol -> (3Z)-hex-3-en-1-yl acetate + CoA [D'Auria 2002]
Inhibitors (-) in Arabidopsis thaliana: Ca2+ (5 mM, strong inhibition) [D'Auria 2007]; Co2+ (5 mM, strong inhibition) [D'Auria 2007]; Cu2+ (5 mM, strong inhibition) [D'Auria 2007]; Mg2+ (5 mM, strong inhibition) [D'Auria 2007]; Zn2+ (5 mM, strong inhibition) [D'Auria 2007]
KM in Arabidopsis thaliana: 0.012 mM for acetyl-CoA (pH 7.7, 25°C, native enzyme, partially purified) [D'Auria 2007]; 0.0385 mM for acetyl-CoA (pH 7.7, 25°C, recombinant His6-tagged enzyme) [D'Auria 2007]; 0.126 mM for (3Z)-hex-3-en-ol (pH 7.7, 25°C, native enzyme, partially purified) [D'Auria 2007]; 0.174 mM for 1-Octanol (pH 7.7, 25°C, recombinant His6-tagged enzyme) [D'Auria 2007]; 0.251 mM for (3Z)-hex-3-en-ol (pH 7.7, 25°C, recombinant His6-tagged enzyme) [D'Auria 2007]; 0.0105 mM for acetyl-CoA (pH 7.7, 25°C, recombinant His6-tagged enzyme) [D'Auria 2002]; 0.165 mM for (3Z)-hex-3-en-ol (pH 7.7, 25°C, recombinant His6-tagged enzyme) [D'Auria 2002]
kcat in Arabidopsis thaliana: 0.125 s-1 for 1-Octanol (pH 7.7, 25°C, recombinant His6-tagged enzyme) [D'Auria 2007]; 11.3 s-1 for (3Z)-hex-3-en-ol (pH 7.7, 25°C, recombinant His6-tagged enzyme) [D'Auria 2007]; 23 s-1 for acetyl-CoA (pH 7.7, 25°C, recombinant His6-tagged enzyme) [D'Auria 2007]
kcat/KM in Arabidopsis thaliana: 0.072 mM-1 s-1 for 1-Octanol (pH 7.7, 25°C, recombinant His6-tagged enzyme) [D'Auria 2007]; 45 mM-1 s-1 for (3Z)-hex-3-en-ol (pH 7.7, 25°C, recombinant His6-tagged enzyme) [D'Auria 2007]; 597 mM-1 s-1 for acetyl-CoA (pH 7.7, 25°C, recombinant His6-tagged enzyme) [D'Auria 2007]
Function in Arabidopsis thaliana: malfunction (RNAi transgenic plants exhibiting a severe reduction in At3g03480 transcript levels emitt no (Z)-3-hexen-1-yl acetate) [D'Auria 2007]
Source tissue in Arabidopsis thaliana: leaf (enzyme activity in the leaves following wounding increases over time, but this response lagges significantly behind (Z)-3-hexen-1-yl acetate release. A maximum specific activity is reached 12 h after the initial wounding event. CHAT enzyme activity declines by 35% over the course of the next 12 h) [D'Auria 2007]
Subunits in Arabidopsis thaliana: monomer (1 * 50400, native plant protein, calculated from sequence) [D'Auria 2007]; x * 50290, calculated from sequence [D'Auria 2002]
Molecular weight in Arabidopsis thaliana: 49000 Da (native plant protein, gel filtration) [D'Auria 2007]; 50400 Da (1 * 50400, native plant protein, calculated from sequence) [D'Auria 2007]; 51000 Da (His-tagged protein, gel filtration) [D'Auria 2007]; 50290 Da (calculated from sequence) [D'Auria 2002]
pH optimum in Arabidopsis thaliana: 7.1-7.3 [D'Auria 2007]; 7.7 [D'Auria 2002]
pH range in Arabidopsis thaliana: 6.3-9 (pH 6.3: 89% of maximal activity, pH 9.0: about 45% of maximal activity) [D'Auria 2007]
Temperature optimum in Arabidopsis thaliana: 22 °C (assay at) [D'Auria 2002]
Thermal stability in Arabidopsis thaliana: 30 °C (30 min, stable) [D'Auria 2007]; 37 °C (30 min, 13% loss of activity) [D'Auria 2007]; 50 °C (30 min, complete loss of activity) [D'Auria 2007]
Cloning in Arabidopsis thaliana: expression in Escherichia coli, the coding region of At3g03480 is cloned into a vector that introduces an N-terminal 6His tag [D'Auria 2007]; expression in Escherichia coli [D'Auria 2002]
Names used in Arabidopsis thaliana: acetyl CoA:(Z)-3-hexen-1-ol acetyltransferase [D'Auria 2007]; At3g03480 [D'Auria 2007]; ChAT [D'Auria 2007, D'Auria 2002]

References:
[D'Auria 2007] D'Auria, J.C.; Pichersky, E.; Schaub, A.; Hansel, A.; Gershenzon, J. Characterization of a BAHD acyltransferase responsible for producing the green leaf volatile (Z)-3-hexen-1-yl acetate in Arabidopsis thaliana (2007), Plant J., 49, 194-207.
[D'Auria 2002] D'Auria, J.C.; Chen, F.; Pichersky, E. Characterization of an acyltransferase capable of synthesizing benzyl benzoate and other volatile esters in flowers and damaged leaves of Clarkia breweri (2002), Plant Physiol., 130, 466-476.